propiconazole
Oryzias latipes, Comparative Toxicogenomics Database, MeSH C045950

Propiconazole results in decreased activity of protein:
- CAT (PMID 26619215)

Propiconazole results in increased expression of mRNA:
- CYP1A (PMID 26619215)

Propiconazole results in decreased expression of mRNA:
- TP53 (PMID 26619215)

Interactions in context:
- propiconazole binds to and results in increased activity of AHR protein (PMID 24962053)
- TP53 protein mutant form results in increased susceptibility to propiconazole (PMID 26619215)

Effects on cell and tissue processes:
- propiconazole results in increased glutathione derivative biosynthetic process, in Tissues (PMID 26619215)
- propiconazole results in increased lipid oxidation, in Tissues (PMID 26619215)
- [propiconazole results in increased lipid oxidation] which results in increased abundance of Malondialdehyde, in Tissues (PMID 26619215)
- [propiconazole affects the susceptibility to Testosterone] which results in increased negative regulation of intracellular estrogen receptor signaling pathway, in Tissues (PMID 28728110)
- propiconazole results in increased positive regulation of reactive oxygen species biosynthetic process, in Tissues (PMID 26619215)
- propiconazole results in decreased positive regulation of superoxide dismutase activity, in Tissues (PMID 26619215)
- propiconazole results in increased protein oxidation, in Tissues (PMID 26619215)
